Tau-tubulin kinase 1 (gene TTBK1, UniProt Q5TCY1, HMDBP08089, locus 6p21.1); also called Brain-derived tau kinase

Organism: Homo sapiens
EC: 2.7.11.1
Location: Cytoplasm
General function: Involved in protein kinase activity
Specific function: Serine/threonine kinase which is able to phosphorylate TAU on serine, threonine and tyrosine residues. Induces aggregation of TAU
Domains: Pkinase (PF00069)

Associated metabolites:
Calcium; Magnesium; Manganese; Adenosine triphosphate; ADP

Gene Ontology:
Function: adenyl nucleotide binding; protein kinase activity; atp binding; adenyl ribonucleotide binding; purine nucleoside binding; nucleoside binding; kinase activity; transferase activity, transferring phosphorus-containing groups; transferase activity; binding; catalytic activity
Process: protein amino acid phosphorylation; phosphorylation; phosphate metabolic process; phosphorus metabolic process; cellular metabolic process; metabolic process

References:
PMID 14574404, PMID 14702039, PMID 15489334, PMID 11347906, PMID 17344846, PMID 16923168